MNXR164700: 3-amino-5-hydroxybenzoate--[acyl-carrier protein] ligase

Reaction: 3-amino-5-hydroxybenzoyl-[rifamycin PKS] + diphosphate + AMP = a holo acp domain within a [polyketide synthase] + ATP + 3-amino-5-hydroxybenzoate
Mass and charge balanced.
Compounds:
- 3-amino-5-hydroxybenzoyl-[rifamycin PKS] (MNXM1089667; metacycM:Amino-Hydroxybenzoyl-Rifamycin-PKS), C21H30N4O10PS*2, charge -1, SMILES [*]N[C@@H](COP(=O)([O-])OCC(C)(C)[C@@H](O)C(=O)NCCC(=O)NCCSC(=O)C1=CC(O)=CC(N)=C1)C([*])=O
- diphosphate (MNXM11; chebi:33019), HO7P2, charge -3, SMILES [H]OP(=O)([O-])OP(=O)([O-])[O-]
- AMP (MNXM728294; chebi:456215), C10H12N5O7P, charge -2, SMILES NC1=NC=NC2=C1N=CN2[C@@H]1O[C@H](COP(=O)([O-])[O-])[C@@H](O)[C@H]1O
- a holo acp domain within a [polyketide synthase] (MNXM3339; metacycM:Polyketide-ACP-Proteins), C14H25N3O8PS*2, charge -1, SMILES [*]N[C@@H](COP(=O)([O-])OCC(C)(C)[C@@H](O)C(=O)NCCC(=O)NCCS)C([*])=O
- ATP (MNXM3; chebi:30616), C10H12N5O13P3, charge -4, SMILES NC1=NC=NC2=C1N=CN2[C@@H]1O[C@H](COP(=O)([O-])OP(=O)([O-])OP(=O)([O-])[O-])[C@@H](O)[C@H]1O
- 3-amino-5-hydroxybenzoate (MNXM6786; chebi:71959), C7H6NO3, charge -1, SMILES NC1=CC(O)=CC(C(=O)[O-])=C1
EC numbers: 6.2.1.74 (3-amino-5-hydroxybenzoate--[acyl-carrier protein] ligase)

The same reaction in each source database:
- MetaCyc RXN-20273: 3-amino-5-hydroxybenzoate + ATP + a holo acp domain within a [polyketide synthase] => 3-amino-5-hydroxybenzoyl-[rifamycin PKS] + AMP + diphosphate
